L-histidine degradation into L-glutamate in Beutenbergia cavernae (strain ATCC BAA-8 / DSM 12333 / CCUG 43141 / JCM 11478 / NBRC 16432 / NCIMB 13614 / HKI 0122)

Class: Amino-acid degradation

Sub-pathway: N-formimidoyl-L-glutamate from L-histidine
Step 2 of 3: Urocanate hydratase, gene hutU (Bcav_1838), UniProt C5C4W6, EC 4.2.1.49
  4-imidazolone-5-propanoate = trans-urocanate + H2O [RHEA:13101]
  Cofactors: NAD(+)
  Location: Cytoplasm
  Evidence for the pathway: by sequence model
